Type: protein
Organism: Homo sapiens

Curated causal relations that act on it:
- TET1 (Methylcytosine dioxygenase TET1) increases the expression of [this protein] by transcriptional regulation.
  Evidence (PMID 27708339; Homo sapiens): Furthermore, TET1 catalytic domain possessed demethylase activity in cancer cells, being able to inhibit the CpG methylation of tumor suppressor gene (TSG) promoters and reactivate their expression, such as SLIT2, [this protein] and HOXA9.

Regulated entity: ZNF382
Identifier: Q96SR6
Protein name: Zinc finger protein 382